PRSS3
Organism: Homo sapiens
Modification: cleavage
Protein name: Trypsin-3

Substrates and sites (the sources may list a subunit or partner of the modifying enzyme):
- F2RL1: Lys34 [SIGNOR; PMID 10978167]; Arg36 [SIGNOR; PMID 10978167]